N(2)-(1-hydroxy-2-oxopropyl)-dGTP (cpd38115) in ModelSEED biochemistry

formula C13H16N5O15P3, charge -4; SMILES CC(=O)C(O)Nc1nc(O)c2ncn([C@H]3C[C@H](O)[C@@H](COP(=O)([O-])OP(=O)([O-])OP(=O)([O-])[O-])O3)c2n1; InChIKey FKQDKVFTNVVOIH-STAMCERTSA-J

ChEBI 141569

Consumed in:
- N(2)-(1-hydroxy-2-oxopropyl)-dGTP => dGTP + 2-Oxopropanal (rxn54245)
- H2O + N(2)-(1-hydroxy-2-oxopropyl)-dGTP => H+ + dGTP + Lactate (rxn54253)